# Growth hormone receptor (GHR, UniProt P10912)

Organism: Homo sapiens

## Regulation
Growth hormone 1 activates (+) Growth hormone receptor
Growth hormone receptor activates (+) Tyrosine-protein kinase JAK2

## Function
Receptor for pituitary gland growth hormone involved in regulating postnatal body growth. On ligand binding, couples to the JAK2/STAT5 pathway (By similarity).